DSG4 (Homo sapiens): relations recorded in Comparative Toxicogenomics Database
Pathway Commons computed the links between genes from records about chemicals. Many just mean that two genes share a chemical or a treatment in the cited papers.

DSG4 has its expression controlled by NOG [PMID 27188386].
DSG4 has its state changed by CXCL8 [PMID 25435355, 28238931]; HSPA1A [PMID 25435355, 31730894].
DSG4 is affected by Arsenic Trioxide [PMID 20458559]; Tungsten carbide [PMID 20105288]; benzo[a]pyrene [PMID 25435355]; cadmium atom [PMID 35301059]; cobalt atom [PMID 20105288]; dorsomorphin [PMID 27188386]; entinostat [PMID 27188386]; sodium arsenite [PMID 34032870]; triclosan [PMID 30510588]; valproic acid [PMID 27188386].